Organism: Homo sapiens

Receptors in cell-cell communication lists:
- PLSCR4 (Phospholipid scramblase 4): listed by LRdb, Ramilowski 2015, iTALK; putative

Ligand: C1orf112